# ATL2
Organism: Homo sapiens
Identifier: Q8NHH9
Protein name: Atlastin-2

Regulation collected from pathway and interaction resources:
- Binding partners, no direction known: YWHAZ [HINT, SPIKE; PMID 15161933, 35271311]

Intercellular roles and location: intracellular, transmembrane